Fatty acid reduction for biolumincescence in Shewanella hanedai (Alteromonas hanedai)

Class: Lipid metabolism

Member: Acyl transferase, gene luxD, UniProt Q9AJA7, EC 2.3.1.-
  Function: Acyl transferase is part of the fatty acid reductase system required for aldehyde biosynthesis; it produces fatty acids for the luminescent reaction.
  Evidence for the pathway: by sequence model
